Operon: yeaM
Species: Escherichia coli K-12 MG1655
Database: RegulonDB 14.5
Location: 1874755-1875576, reverse strand
Promoter sequences: the transcription start is the capital letter

Genes in order:
1. nimR (b1790): DNA-binding transcriptional repressor NimR

Transcription units:
- nimR, from promoter nimRp, start -24 from nimR, sequence gttacaaacgaggctgtaccttaccgtttttattgttatgttgaatcaagctaaaatgacAaattatcgctaagttcggac; repressed by NimR. Weak evidence.
